MNXR171004: reaction in the MetaNetX namespace

Reaction: 5-phosphooxy-L-glutamyl-tRNA(Gln) + NH4(+) = L-Glutaminyl-tRNA(Gln) + phosphate
Not balanced or not checked.
Compounds:
- 5-phosphooxy-L-glutamyl-tRNA(Gln) (MNXM1091025; rheaG:15032)
- NH4(+) (MNXM729302; chebi:28938), H4N, charge 1, SMILES [H][N+]([H])([H])[H]
- L-Glutaminyl-tRNA(Gln) (MNXM741205; biggM:glntrna), C15H21N7O5*, charge 1, SMILES [*]CC1OC(N2C=NC3=C2N=CN=C3N)C(OC(=O)C([NH3+])CCC(N)=O)C1O
- phosphate (MNXM9; chebi:43474), HO4P, charge -2, SMILES [H]OP(=O)([O-])[O-]

The same reaction in each source database:
- Rhea 57912: 5-phospho-L-glutamyl-tRNA(Gln) + NH4(+) = L-glutaminyl-tRNA(Gln) + phosphate + H(+)
